AMP biosynthesis via de novo pathway in Mesoplasma florum (strain ATCC 33453 / NBRC 100688 / NCTC 11704 / L1) (Acholeplasma florum)

Class: Purine metabolism

Sub-pathway: AMP from IMP
Step 1 of 2: Adenylosuccinate synthetase, gene purA (Mfl074), UniProt Q6F243, EC 6.3.4.4
  IMP + L-aspartate + GTP = N(6)-(1,2-dicarboxyethyl)-AMP + GDP + phosphate + 2 H(+) [RHEA:15753]
  Cofactors: Mg(2+)
  Location: Cytoplasm
  Function: Plays an important role in the de novo pathway of purine nucleotide biosynthesis. Catalyzes the first committed step in the biosynthesis of AMP from IMP.
  Evidence for the pathway: by sequence model
